coniferaldehyde
organism not stated, Comparative Toxicogenomics Database, MeSH C075384

Interactions in context:
- coniferaldehyde binds to and results in increased activity of TRPA1 protein (PMID 31944254)
